Pathway: Siderophore biosynthesis
Organism: Shewanella sp. (strain MR-7)

Class: Siderophore biosynthesis

Member: Putrebactin synthase, gene pubC (Shewmr7_1518), UniProt Q0HWI9, EC 6.3.2.63
  2 N-(3-carboxypropanoyl)-N-hydroxyputrescine + 2 ATP => putrebactin + 2 AMP + 2 diphosphate + 2 H(+) [RHEA:79279] PMID:18630910
  2 N-(3-carboxypropanoyl)-N-hydroxyputrescine + ATP => pre-putrebactin + AMP + diphosphate + H(+) [RHEA:79283] PMID:18630910
  pre-putrebactin + ATP => putrebactin + AMP + diphosphate + H(+) [RHEA:79287] PMID:18630910
  Regulation: Requires Mg(2+) for activity.
  Function: Ligase involved in the biosynthesis of the siderophore putrebactin (PubMed:18630910). Catalyzes the ATP-dependent head-to-tail dimerization of N-hydroxy-N-succinyl-putrescine (HSP) to give pre-putrebactin and subsequent macrocyclization of pre-putrebactin to give putrebactin (PubMed:18630910).
  Evidence for the pathway: experimental (PMID:18630910)
